3-hydroxybutanoyl-CoA + (R)-carnitine = O-3-hydroxybutanoyl-(R)-carnitine + CoA
Rhea reaction RHEA:45000

Left side:
- 3-hydroxybutanoyl-CoA [3-hydroxybutanoyl-CoA(4−)]: CHEBI:78611; formula C25H38N7O18P3S, charge -4; SMILES CC(O)CC(=O)SCCNC(=O)CCNC(=O)[C@H](O)C(C)(C)COP(=O)([O-])OP(=O)([O-])OC[C@H]1O[C@@H](n2cnc3c(N)ncnc32)[C@H](O)[C@@H]1OP(=O)([O-])[O-]
- (R)-carnitine: CHEBI:16347; formula C7H15NO3, charge 0; SMILES C[N+](C)(C)C[C@H](O)CC(=O)[O-]
Right side:
- O-3-hydroxybutanoyl-(R)-carnitine [(R)-3-hydroxybutyrylcarnitine]: CHEBI:84842; formula C11H21NO5, charge 0; SMILES CC(O)CC(=O)O[C@H](CC(=O)[O-])C[N+](C)(C)C
- CoA [coenzyme A(4−)]: CHEBI:57287; formula C21H32N7O16P3S, charge -4; SMILES CC(C)(COP(=O)([O-])OP(=O)([O-])OC[C@H]1O[C@@H](n2cnc3c(N)ncnc32)[C@H](O)[C@@H]1OP(=O)([O-])[O-])[C@@H](O)C(=O)NCCC(=O)NCCS
Reaction SMILES (left to right): CC(O)CC(=O)SCCNC(=O)CCNC(=O)[C@H](O)C(C)(C)COP(=O)([O-])OP(=O)([O-])OC[C@H]1O[C@@H](N2C=NC3=C2N=CN=C3N)[C@H](O)[C@@H]1OP(=O)([O-])[O-].C[N+](C)(C)C[C@H](O)CC(=O)[O-]>>CC(O)CC(=O)O[C@H](CC(=O)[O-])C[N+](C)(C)C.CC(C)(COP(=O)([O-])OP(=O)([O-])OC[C@H]1O[C@@H](N2C=NC3=C2N=CN=C3N)[C@H](O)[C@@H]1OP(=O)([O-])[O-])[C@@H](O)C(=O)NCCC(=O)NCCS
Status: approved, chemically balanced.

Enzymes curated in Swiss-Prot (4 proteins, 4 organisms):
- Homo sapiens (Human): CRAT, Carnitine O-acetyltransferase (P43155; physiological direction left-to-right; experimental; PMID:23485643)
- Columba livia (Rock dove): CRAT, Carnitine O-acetyltransferase (P52826; physiological direction left-to-right; by similarity)
- Mus musculus (Mouse): Crat, Carnitine O-acetyltransferase (P47934; physiological direction left-to-right; by similarity)
- Rattus norvegicus (Rat): Crat, Carnitine O-acetyltransferase (Q704S8; physiological direction left-to-right; by similarity)

Literature: PMID:23485643
